MNXR164833: reaction in the MetaNetX namespace

Reaction: acetyl-[BryU acyl-carrier protein] + (5S,6E,11E,13S,15R,16R)-5,13,15,16-tetrahydroxy-11-(2-methoxy-2-oxoethylidene)-8,8-dimethyl-3,9-dioxoheptadec-6-enoyl-[BryB polyketide synthase] + H2O = holo [BryU acyl-carrier protein] + H(+) + (6E,11E,13S,15R,16R)-3-acetyl-3,5,13,15,16-pentahydroxy-11-(2-methoxy-2-oxoethylidene)-8,8-dimethyl-9-oxoheptadec-6-enoyl-[BryB polyketide synthase]
Mass and charge balanced.
Compounds:
- acetyl-[BryU acyl-carrier protein] (MNXM1089656; metacycM:Acetyl-BryU-ACP), C16H27N3O9PS*2, charge -1, SMILES [*]N[C@@H](COP(=O)([O-])OCC(C)(C)[C@@H](O)C(=O)NCCC(=O)NCCSC(C)=O)C([*])=O
- (5S,6E,11E,13S,15R,16R)-5,13,15,16-tetrahydroxy-11-(2-methoxy-2-oxoethylidene)-8,8-dimethyl-3,9-dioxoheptadec-6-enoyl-[BryB polyketide synthase] (MNXM743938; metacycM:Monobranched-Heptadecenoyl-BryB-PKS), C36H57N3O17PS*2, charge -1, SMILES [*]N[C@@H](COP(=O)([O-])OCC(C)(C)[C@@H](O)C(=O)NCCC(=O)NCCSC(=O)CC(=O)C[C@H](O)/C=C/C(C)(C)C(=O)C/C(=C/C(=O)OC)C[C@H](O)C[C@@H](O)[C@@H](C)O)C([*])=O
- H2O (WATER; mnx:WATER), H2O, charge 0, SMILES [H]O[H]
- holo [BryU acyl-carrier protein] (MNXM1089689; metacycM:BryU-ACP), C14H25N3O8PS*2, charge -1, SMILES [*]N[C@@H](COP(=O)([O-])OCC(C)(C)[C@@H](O)C(=O)NCCC(=O)NCCS)C([*])=O
- H(+) (MNXM1; mnx:PROTON), H, charge 1, SMILES [H+]
- (6E,11E,13S,15R,16R)-3-acetyl-3,5,13,15,16-pentahydroxy-11-(2-methoxy-2-oxoethylidene)-8,8-dimethyl-9-oxoheptadec-6-enoyl-[BryB polyketide synthase] (MNXM743748; metacycM:3-Ac-Heptadecenoyl-BryB-PKS), C38H60N3O19PS*2, charge -2, SMILES [*]N[C@@H](COP(=O)([O-])OCC(C)(C)[C@@H](O)C(=O)NCCC(=O)NCCSC(=O)CC(O)(CC(=O)[O-])C[C@H](O)/C=C/C(C)(C)C(=O)C/C(=C/C(=O)OC)C[C@H](O)C[C@@H](O)[C@@H](C)O)C([*])=O
EC numbers: 2.3.3.g

The same reaction in each source database:
- MetaCyc RXN-20469: acetyl-[BryU acyl-carrier protein] + (5S,6E,11E,13S,15R,16R)-5,13,15,16-tetrahydroxy-11-(2-methoxy-2-oxoethylidene)-8,8-dimethyl-3,9-dioxoheptadec-6-enoyl-[BryB polyketide synthase] + H2O => (6E,11E,13S,15R,16R)-3-acetyl-3,5,13,15,16-pentahydroxy-11-(2-methoxy-2-oxoethylidene)-8,8-dimethyl-9-oxoheptadec-6-enoyl-[BryB polyketide synthase] + holo [BryU acyl-carrier protein] + H+
